# Vacuolar protein sorting-associated protein 4B (gene VPS4B, UniProt O75351, HMDBP12006, locus 18q21.33); also called Cell migration-inducing gene 1 protein, Suppressor of K(+) transport growth defect 1, Protein SKD1

Organism: Homo sapiens
EC: 3.6.4.6
Specific function: Involved in late steps of the endosomal multivesicular bodies (MVB) pathway. Recognizes membrane-associated ESCRT-III assemblies and catalyzes their disassembly, possibly in combination with membrane fission. Redistributes the ESCRT-III components to the cytoplasm for further rounds of MVB sorting. MVBs contain intraluminal vesicles (ILVs) that are generated by invagination and scission from the limiting membrane of the endosome and mostly are delivered to lysosomes enabling degradation of membrane proteins, such as stimulated growth factor receptors, lysosomal enzymes and lipids. In conjunction with the ESCRT machinery also appears to function in topologically equivalent membrane fission events, such as the terminal stages of cytokinesis and enveloped virus budding (HIV-1 and other lentiviruses).

## Pathways
Endocytosis (map04144)

## Associated metabolites
Adenosine triphosphate; Water; ADP; Phosphate

## Gene Ontology
Biological process: intracellular cholesterol transport; endosome to lysosome transport via multivesicular body sorting pathway; potassium ion transport; response to lipid; endosome organization; protein transport; cell division; cellular membrane organization; cell cycle
Cellular component: vacuolar membrane; endosome membrane; late endosome membrane; early endosome; late endosome; lysosome; nucleus; cytosol
Molecular function: ATP binding; ATPase activity, coupled